A compound

## Reactions
C-Terminal [mycofactocin precursor peptide]-glycyl-L-valyl-L-tyrosine + S-Adenosyl-L-methionine <=> this compound + CO2 + 5'-Deoxyadenosine + L-Methionine (R12724, EC 1.3.98.7)
C-Terminal [mycofactocin precursor peptide]-glycyl-3-amino-5-[(4-hydroxyphenyl)methyl]-4,4-dimethylpyrrolidin-2-one + 5'-Deoxyadenosine + L-Methionine + Acceptor <=> this compound + S-Adenosyl-L-methionine + Reduced acceptor (R12750, EC 4.1.99.26)

The compound described above: C-Terminal [mycofactocin precursor peptide]-glycyl-L-valyl-4-[2-aminoethenyl]phenol
KEGG compound C22345
